The effects of the Insulin-like Growth Factor 1 (IGF-1) on muscle growth and homeostasis
Molecular Insights into Muscle Homeostasis, Atrophy and Wasting. Bianca Maria Scicchitano, et al. Curr Genomics. 2018 Aug;19(5):356-369. PMC6030854, F1

A schematic representation of the effects of the Insulin-like Growth Factor 1 (IGF-1) on muscle growth and homeostasis. IGF-1 stimulates mTORC1 activity and inhibits FoXO expression through the PI3K-Akt pathway, promoting protein synthesis and counteracting protein degradation. IGF-1 induces also mTORC2 activity, along with other signal pathways, to stimulate proliferation, survival, and cell migration.

Automatic matches of the figure's words to Homo sapiens gene names (unchecked): IGF1, IGF1R, DEPTOR
